quercetin diglycoside biosynthesis (pollen-specific)

Organisms with evidence: Petunia x hybrida
Source: MetaCyc

Identifier: PWY-7192
Pathway class: Flavonol Biosynthesis
Linked pathways: quercetin -> flavonol biosynthesis
Expected taxonomic range: Magnoliopsida
Expected taxonomic range: Magnoliopsida

Steps:
1. UDP-α-D-galactose + quercetin => quercetin 3-galactoside + UDP + H+ (EC 2.4.1.234; RXN-14109)
   enzyme: quercetin 3-O-β-D-galactosyltransferase [Petunia x hybrida], encoded by F3GalTase (Q9SBQ8); inhibited by 2-(3-benzoylphenyl)-3,5,7-trihydroxychromen-4-one
2. UDP-α-D-glucose + quercetin 3-galactoside => quercetin 3-O-β-D-glucosylgalactoside + UDP (EC 2.4.1.-; RXN-14110)
   enzyme: quercetin 3-O-β-D-galactoside-2"-O-glucosyltransferase, gene not recorded (protein flavonol 3-O-β-D-galactoside-2"-O-glucosyltransferase); inhibited by Cu2+, Zn2+

Genes (1): F3GalTase
